11-(2-pyrrolidin-1-ylethoxy)-14,19-dioxa-5,7,26-triazatetracyclo(19.3.1.1(2,6).1(8,12))heptacosa-1(25),2(26),3,5,8,10,12(27),16,21,23-decaene
Homo sapiens, Comparative Toxicogenomics Database, MeSH C561234

Interactions in context:
- 11-(2-pyrrolidin-1-ylethoxy)-14,19-dioxa-5,7,26-triazatetracyclo(19.3.1.1(2,6).1(8,12))heptacosa-1(25),2(26),3,5,8,10,12(27),16,21,23-decaene inhibits the reaction [Trichloroethylene results in increased phosphorylation of AKT1 protein] (PMID 34233590)
- 11-(2-pyrrolidin-1-ylethoxy)-14,19-dioxa-5,7,26-triazatetracyclo(19.3.1.1(2,6).1(8,12))heptacosa-1(25),2(26),3,5,8,10,12(27),16,21,23-decaene inhibits the reaction [Trichloroethylene results in decreased expression of CDH1 protein] (PMID 34233590)
- 11-(2-pyrrolidin-1-ylethoxy)-14,19-dioxa-5,7,26-triazatetracyclo(19.3.1.1(2,6).1(8,12))heptacosa-1(25),2(26),3,5,8,10,12(27),16,21,23-decaene inhibits the reaction [Trichloroethylene results in increased expression of CDH2 protein] (PMID 34233590)
- 11-(2-pyrrolidin-1-ylethoxy)-14,19-dioxa-5,7,26-triazatetracyclo(19.3.1.1(2,6).1(8,12))heptacosa-1(25),2(26),3,5,8,10,12(27),16,21,23-decaene inhibits the reaction [Trichloroethylene results in increased expression of GSK3B protein] (PMID 34233590)
- 11-(2-pyrrolidin-1-ylethoxy)-14,19-dioxa-5,7,26-triazatetracyclo(19.3.1.1(2,6).1(8,12))heptacosa-1(25),2(26),3,5,8,10,12(27),16,21,23-decaene inhibits the reaction [Trichloroethylene results in increased phosphorylation of JAK2 protein] (PMID 34233590)
- 11-(2-pyrrolidin-1-ylethoxy)-14,19-dioxa-5,7,26-triazatetracyclo(19.3.1.1(2,6).1(8,12))heptacosa-1(25),2(26),3,5,8,10,12(27),16,21,23-decaene inhibits the reaction [Trichloroethylene results in increased expression of SNAI1 protein] (PMID 34233590)
